2-acetyltributylcitrate
Rattus norvegicus, Comparative Toxicogenomics Database, MeSH C014953

2-acetyltributylcitrate results in increased expression of mRNA:
- Cyp3a23-3a1 (PMID 21742782)

2-acetyltributylcitrate results in increased activity of protein:
- Nr1i2 (PMID 21742782)
